L-valine degradation in Homo sapiens (Human)

Class: Amino-acid degradation

Member: Isobutyryl-CoA dehydrogenase, mitochondrial, gene ACAD8, UniProt Q9UKU7, EC 1.3.8.5
  2-methylpropanoyl-CoA + oxidized [electron-transfer flavoprotein] + H(+) => 2-methylpropenoyl-CoA + reduced [electron-transfer flavoprotein] [RHEA:44180] PMID:11013134, PMID:12359132, PMID:16857760
  (2S)-2-methylbutanoyl-CoA + oxidized [electron-transfer flavoprotein] + H(+) => (2E)-2-methylbut-2-enoyl-CoA + reduced [electron-transfer flavoprotein] [RHEA:48256] PMID:11013134, PMID:12359132
  propanoyl-CoA + oxidized [electron-transfer flavoprotein] + H(+) => acryloyl-CoA + reduced [electron-transfer flavoprotein] [RHEA:31287] PMID:12359132
  Cofactors: FAD
  Location: Mitochondrion
  Function: Isobutyryl-CoA dehydrogenase which catalyzes the conversion of 2-methylpropanoyl-CoA to (2E)-2-methylpropenoyl-CoA in the valine catabolic pathway (PubMed:11013134, PubMed:12359132, PubMed:16857760). To a lesser extent, also able to catalyze the oxidation of (2S)-2-methylbutanoyl-CoA (PubMed:11013134, PubMed:12359132).
  Evidence for the pathway: experimental (PMID:12359132, PMID:16857760)
Member: 3-hydroxyisobutyrate dehydrogenase, mitochondrial, gene HIBADH, UniProt P31937, EC 1.1.1.31
  3-hydroxy-2-methylpropanoate + NAD(+) = 2-methyl-3-oxopropanoate + NADH + H(+) [RHEA:17681] PMID:16466957
  Location: Mitochondrion
  Evidence for the pathway: experimental (PMID:16466957)
Member: 3-hydroxyisobutyryl-CoA hydrolase, mitochondrial, gene HIBCH, UniProt Q6NVY1, EC 3.1.2.4
  3-hydroxy-2-methylpropanoyl-CoA + H2O = 3-hydroxy-2-methylpropanoate + CoA + H(+) [RHEA:20888] PMID:8824301
  Location: Mitochondrion
